Pathway: coenzyme A biosynthesis
Organism: Pyrobaculum arsenaticum (strain DSM 13514 / JCM 11321 / PZ6)

Class: Cofactor biosynthesis

Member: GTP-dependent dephospho-CoA kinase, gene Pars_1711, UniProt A4WLJ5, EC 2.7.1.237
  3'-dephospho-CoA + GTP = GDP + CoA + H(+) [RHEA:61156]
  Evidence for the pathway: by sequence model
Member: 3-methyl-2-oxobutanoate hydroxymethyltransferase, gene panB (Pars_2004), UniProt A4WMD4, EC 2.1.2.11
  (6R)-5,10-methylene-5,6,7,8-tetrahydrofolate + 3-methyl-2-oxobutanoate + H2O = 2-dehydropantoate + (6S)-5,6,7,8-tetrahydrofolate [RHEA:11824]
  Cofactors: Mg(2+)
  Location: Cytoplasm
  Function: Catalyzes the reversible reaction in which hydroxymethyl group from 5,10-methylenetetrahydrofolate is transferred onto alpha-ketoisovalerate to form ketopantoate.
  Evidence for the pathway: by sequence model
